Organism: Salmonella enteritidis PT4 (strain P125109)

Sub-pathway: D-fructose 6-phosphate from N-acetylneuraminate
Step 1 of 5: N-acetylneuraminate lyase, gene nanA (SEN3172), UniProt B5R0L2, EC 4.1.3.3
  aceneuramate = aldehydo-N-acetyl-D-mannosamine + pyruvate [RHEA:23296]
  Location: Cytoplasm
  Evidence for the pathway: by sequence model
Step 2 of 5: N-acetylmannosamine kinase, gene nanK (SEN3169), UniProt B5R0K9, EC 2.7.1.60
  an N-acyl-D-mannosamine + ATP = an N-acyl-D-mannosamine 6-phosphate + ADP + H(+) [RHEA:23832]
  Evidence for the pathway: by sequence model
Step 5 of 5: Glucosamine-6-phosphate deaminase, gene nagB (SEN0648), UniProt B5QWC8, EC 3.5.99.6
  alpha-D-glucosamine 6-phosphate + H2O = beta-D-fructose 6-phosphate + NH4(+) [RHEA:12172]
  Regulation: Allosterically activated by N-acetylglucosamine 6-phosphate (GlcNAc6P).
  Function: Catalyzes the reversible isomerization-deamination of glucosamine 6-phosphate (GlcN6P) to form fructose 6-phosphate (Fru6P) and ammonium ion.
  Evidence for the pathway: by sequence model

Pathway: N-acetylneuraminate degradation (amino-sugar metabolism) in Salmonella enteritidis PT4 (strain P125109).
